Sodium Chloride Symporter Inhibitors
Mus musculus, Comparative Toxicogenomics Database, MeSH D049993

Sodium Chloride Symporter Inhibitors affects the activity of protein:
- Slc12a1 (PMID 8617496)
